MNXR170973: reaction in the MetaNetX namespace

Reaction: oxidized [electron-transfer flavoprotein] + 2 cob(I)inamide-[corrinoid adenosyltransferase] = reduced [electron-transfer flavoprotein] + 2 cob(II)inamide-[corrinoid adenosyltransferase]
Not balanced or not checked.

The same reaction in each source database:
- Rhea 57692: 2 cob(II)inamide-[corrinoid adenosyltransferase] + reduced [electron-transfer flavoprotein] = 2 cob(I)inamide-[corrinoid adenosyltransferase] + oxidized [electron-transfer flavoprotein] + 3 H(+)
